UBR4 (ubiquitin protein ligase E3 component n-recognin 4)
Homo sapiens, UbiBrowser, known E3 ligase substrates

E3 family: UBOX

Substrates (2):
- PTPN14 (protein tyrosine phosphatase non-receptor type 14): HPV E7 binds the putative tumor suppressor PTPN14 and targets it for degradation using the ubiquitin ligase UBR4; PMID 32581101
- TRPV5 (transient receptor potential cation channel subfamily V member 5): PMID 23747339
